PLCH2 (Homo sapiens): relations recorded in Comparative Toxicogenomics Database
Gene-to-gene relations here were derived automatically, often by joining two papers through a shared chemical. They need not mean that one gene acts on the other.

PLCH2 has its expression controlled by INS [PMID 28628672].
PLCH2 has its state changed by AQP7 [PMID 11972053, 32406909]; AQP9 [PMID 11972053, 19341753, 32406909]; AS3MT [PMID 28537708, 32406909]; CTSL [PMID 23968587, 32406909]; GSTO1 [PMID 16930657, 32406909]; PNP [PMID 12928150, 19248796, 32406909]; SLCO1B1 [PMID 16479312, 32406909].
PLCH2 is affected by 3-isobutyl-1-methyl-7H-xanthine [PMID 28628672]; 4,4'-sulfonyldiphenol [PMID 31601247]; Aflatoxin B2 alpha [PMID 30157460]; Lactic Acid [PMID 30851411]; N,N-diethyl-m-toluamide [PMID 27091632]; acrylamide [PMID 32763439]; aflatoxin B1 [PMID 30157460]; arsenite(3-) [PMID 32406909]; benzo[a]pyrene [PMID 27901495]; benzo[e]pyrene [PMID 30157460]; birabresib [PMID 35486664]; bisphenol A [PMID 28628672, 31601247]; bisphenol F [PMID 28628672, 31601247]; butan-1-ol [PMID 29432896]; cyclosporin A [PMID 25562108, 27989131]; dexamethasone [PMID 28628672]; disodium selenite [PMID 18175754]; ethanol [PMID 29432896]; ethylparaben [PMID 37690743]; fulvestrant [PMID 31601247]; indometacin [PMID 28628672]; methapyrilene [PMID 30157460]; silicon dioxide [PMID 25895662]; sulforaphane [PMID 31838189]; tris(2-butoxyethyl) phosphate [PMID 29024780].
PLCH2 is affected by urethane [PMID 28818685]; valproic acid [PMID 29154799].
PLCH2 is in a complex with G3BP1.